Pathway figure: MicroRNA-23a-3p improves traumatic brain injury through modulating the neurological apoptosis and inflammation response in mice
Paper: MicroRNA-23a-3p improves traumatic brain injury through modulating the neurological apoptosis and inflammation response in mice. Zhikun Li, et al. Cell Cycle. 2020;19(1):24-38. PMC6927724, F8
Possible Homo sapiens genes, matched automatically to the figure's text: PTEN, MTOR, IMPACT, MICE
Possible Mus musculus genes, matched automatically to the figure's text: Pten, Mtor, Impact

Caption: Schematic diagram of the signaling pathway in which miR-23a protects against TBI.miR-23a was downregulated in the TBI mice model and downregulated miR-23a inactivated PTEN/AKT/mTOR signaling pathway through upregulating PTEN, thus promoting apoptosis and inflammatory response, finally leading to TBI.
